1-O-alkyl-3-acylglycerol + an acyl-CoA = 1-O-alkyl-2,3-diacylglycerol + CoA
Rhea reaction RHEA:77663

Left side:
- 1-O-alkyl-3-acylglycerol [1-alkyl-3-acylglycerol]: CHEBI:76225; formula C4H6O4R2, charge 0; SMILES *OCC(O)COC(*)=O
- an acyl-CoA [acyl-CoA(4−)]: CHEBI:58342; formula C22H31N7O17P3SR, charge -4; SMILES [1*]C(=O)SCCNC(=O)CCNC(=O)[C@H](O)C(C)(C)COP(=O)([O-])OP(=O)([O-])OC[C@H]1O[C@@H](n2cnc3c(N)ncnc32)[C@H](O)[C@@H]1OP(=O)([O-])[O-]
Right side:
- 1-O-alkyl-2,3-diacylglycerol [1-alkyl-2,3-diacylglycerol]: CHEBI:36727; formula C5H5O5R3, charge 0; SMILES *OCC(COC(*)=O)OC(*)=O
- CoA [coenzyme A(4−)]: CHEBI:57287; formula C21H32N7O16P3S, charge -4; SMILES CC(C)(COP(=O)([O-])OP(=O)([O-])OC[C@H]1O[C@@H](n2cnc3c(N)ncnc32)[C@H](O)[C@@H]1OP(=O)([O-])[O-])[C@@H](O)C(=O)NCCC(=O)NCCS
Reaction SMILES (left to right): *OCC(O)COC(*)=O.[1*]C(=O)SCCNC(=O)CCNC(=O)[C@H](O)C(C)(C)COP(=O)([O-])OP(=O)([O-])OC[C@H]1O[C@@H](N2C=NC3=C2N=CN=C3N)[C@H](O)[C@@H]1OP(=O)([O-])[O-]>>*OCC(COC(*)=O)OC(*)=O.CC(C)(COP(=O)([O-])OP(=O)([O-])OC[C@H]1O[C@@H](N2C=NC3=C2N=CN=C3N)[C@H](O)[C@@H]1OP(=O)([O-])[O-])[C@@H](O)C(=O)NCCC(=O)NCCS
Status: approved, chemically balanced.
